Transport systems of one family in the Transporter Classification Database (Light absorption-driven transporters).

The six component reaction center complex (see the family description as well as the individual proteins listed under "Example"). It includes Chains A, B, C, D and U as well as PscE and PscF.
Example: PS P840 RC, large subunit, 731 aas with 11 TMSs in a 1 + 1 + 3 + 3 + 3 TMS arrangement (7UEB_A) PS P840 RC, Iron Sulfur protein, subunit B of 231 aas with one TMS (7UEB_B) PS P840 RC, cytochrome c, subunit C of 206 aas and 3 TMSs at the N-terminus s(7UEB_C) PS P840 RC, subunit D, 17 KDa protein of 143 aas and 0 TMSs (7UEB_D) PscE, subunit E, a 59 aa protein with 0 TMSs (7UEB_E) PscF, subunit F, a 58 aa protein with 1 TMS (7UEB_F) [The reaction center complex of 6 proteins of Chlorobaculum tepidum]
Substrates: proton
Proteins: 7UEB_A - A Chain A, Photosystem P840 reaction center, large subunit - Chlorobaculum tepidum TLS - 11 TMS; 7UEB_B - B Chain B, Photosystem P840 reaction center iron-sulfur protein - Chlorobaculum tepidum TLS - 1 TMS; 7UEB_C - C Chain C, Cytochrome c - Chlorobaculum tepidum TLS - 3 TMS; 7UEB_D - D Chain D, P840 reaction center 17 kDa protein - Chlorobaculum tepidum TLS; 7UEB_E - E Chain E, PscE - Chlorobaculum tepidum TLS; 7UEB_F - F Chain F, PscF - Chlorobaculum tepidum TLS - 1 TMS

The entry described above is The Green Sulfur Bacterial Photosynthetic Reaction Center Apparatus (GSB-PRC) Family (TC 3.E.4).